TRAC: innate immunity interactions
Curated in InnateDB. Organism: Homo sapiens.

TRAC physically interacts with Lef1 (physical interaction; TRAC dna). electrophoretic mobility shift assay, PMID 12446687
TRAC physically interacts with TCF7L2 (physical interaction; TRAC dna). electrophoretic mobility shift assay, PMID 12446687